# 2-dimethylallyl-(6aS,11aS)-3,6a,9-trihydroxypterocarpan,[reduced NADPH---hemoprotein reductase]:oxygen oxidoreductase (cyclizing)
KEGG reaction R07195

Equation
Glyceocarpin + [Reduced NADPH---hemoprotein reductase] + Oxygen <=> (-)-Glyceollin II + [Oxidized NADPH---hemoprotein reductase] + 2 H2O

Compounds
- H2O (C00001, H2O)
- Oxygen (C00007, O2)
- [Reduced NADPH---hemoprotein reductase] (C03024)
- [Oxidized NADPH---hemoprotein reductase] (C03161)
- (-)-Glyceollin II (C10422, C20H18O5)
- Glyceocarpin (C15509, C20H20O5)

Substrate-product pairs
- (-)-Glyceollin II / Glyceocarpin (RC01884)

Pathways
- Isoflavonoid biosynthesis (map00943)

Enzymes
- glyceollin synthase (EC 1.14.14.135)

Cross-references
- RHEA: 26050
